Osbpl6, oxysterol binding protein-like 6 (Rattus norvegicus)
============================================================

Lipid-related gene in the LIPID MAPS Proteome Database (LMP013333). Gene ID 311129. UniProt D4A0F3.

Alternate names: oxysterol-binding protein-related protein 6;
Map Location: 3q23
Similarity: Belongs to the OSBP family
GO process: lipid transport (IEA)
GO component: cytosol (IEA); nuclear membrane (IEA); perinuclear endoplasmic reticulum (IEA); plasma membrane (IEA)
Domains: Oxysterol-binding protein; Oxysterol-binding protein, conserved site; Pleckstrin homology domain; Pleckstrin homology-like domain